Pyridoxal 5'-phosphate salvage in Ruegeria pomeroyi (strain ATCC 700808 / DSM 15171 / DSS-3) (Silicibacter pomeroyi)

Class: Cofactor metabolism

Sub-pathway: pyridoxal 5'-phosphate from pyridoxamine 5'-phosphate
Step 1 of 1: Pyridoxine/pyridoxamine 5'-phosphate oxidase, gene pdxH (SPO2141), UniProt Q5LRI7, EC 1.4.3.5
  pyridoxamine 5'-phosphate + O2 + H2O = pyridoxal 5'-phosphate + H2O2 + NH4(+) [RHEA:15817]
  pyridoxine 5'-phosphate + O2 = pyridoxal 5'-phosphate + H2O2 [RHEA:15149]
  Cofactors: FMN
  Function: Catalyzes the oxidation of either pyridoxine 5'-phosphate (PNP) or pyridoxamine 5'-phosphate (PMP) into pyridoxal 5'-phosphate (PLP).
  Evidence for the pathway: by sequence model

Sub-pathway: pyridoxal 5'-phosphate from pyridoxine 5'-phosphate
Step 1 of 1: Pyridoxine/pyridoxamine 5'-phosphate oxidase, gene pdxH (SPO2141), UniProt Q5LRI7, EC 1.4.3.5
  pyridoxamine 5'-phosphate + O2 + H2O = pyridoxal 5'-phosphate + H2O2 + NH4(+) [RHEA:15817]
  pyridoxine 5'-phosphate + O2 = pyridoxal 5'-phosphate + H2O2 [RHEA:15149]
  Cofactors: FMN
  Evidence for the pathway: by sequence model
